Participants:
- (-)-voacangine [(−)-voacangine(1+)]: CHEBI:146230; formula C22H29N2O3, charge 1; SMILES CC[C@H]1C[C@@H]2C[NH+]3CCc4c([nH]c5ccc(OC)cc45)[C@](C(=O)OC)(C2)[C@H]13
- H2O [water]: CHEBI:15377; formula H2O, charge 0; SMILES O
- de-ester-(-)-voacangine [de-ester-(−)-voacangine]: CHEBI:146275; formula C21H26N2O3, charge 0; SMILES CC[C@H]1C[C@H]2C[N@@H+]3CCc4c([nH]c5ccc(OC)cc45)[C@](C(=O)[O-])(C2)[C@H]13
- methanol: CHEBI:17790; formula CH4O, charge 0; SMILES CO
- H(+) [hydron]: CHEBI:15378; formula H, charge 1; SMILES [H+]
Reaction SMILES (left to right): [H][C@]12C[C@H](CC)[C@]3([H])[NH+](CCC4=C(NC5=C4C=C(OC)C=C5)[C@]3(C(=O)OC)C1)C2.[H]O[H]>>[H][C@@]12C[C@H](CC)[C@@]3([H])[C@@](C(=O)[O-])(C1)C1=C(CC[N@@+]3([H])C2)C2=C(C=CC(OC)=C2)N1.CO.[H+]
Status: approved, chemically balanced.

Enzymes curated in Swiss-Prot (3 proteins, 1 organisms):
- Tabernanthe iboga (Iboga): PNAE3, Polyneudridine aldehyde esterase-like 3 (A0A5B8X7H4; physiological direction left-to-right; experimental; PMID:31364847); PNAE1, Polyneudridine aldehyde esterase-like 1 (A0A5B8X840; physiological direction left-to-right; experimental; PMID:31364847); PNAE2, Polyneudridine aldehyde esterase-like 2 (A0A5B8XC60; physiological direction left-to-right; experimental; PMID:31364847)

Literature: PMID:31364847

These participants make up RHEA:85879: (-)-voacangine + H2O = de-ester-(-)-voacangine + methanol + H(+)
